cytochrome c biogenesis (system I type)

Organisms with evidence: not recorded in this copy
Source: MetaCyc

Identifier: PWY-8147
Synonyms: cytochrome c biogenesis
Pathway class: Cytochrome c Biogenesis; Protein Modification
Linked pathways: protoheme -> heme b biosynthesis I (aerobic)
Expected taxonomic range: Jakobida; Alveolata; Archaea; Deinococcus-Thermus; Viridiplantae; Deltaproteobacteria; Gammaproteobacteria; Betaproteobacteria; Alphaproteobacteria

Reactions in order:
1. an apo-[c-type cytochrome] => an apo-[c-type cytochrome] [out] (TRANS-RXN-403)
   enzyme: apo-c-type cytochrome export, gene not recorded
2. a [DsbA protein] carrying a disulfide bond + an apo-[c-type cytochrome] => a [DsbA protein] with reduced L-cysteine residues + Apocytochromes-c-Disulfide (EC 1.8.4.15; RXN-21426)
   enzyme: thiol:disulfide oxidoreductase, gene not recorded
3. a CcmG protein with reduced cysteine residues + Apocytochromes-c-Disulfide => a CcmG protein with an internal disulfide bridge + an apo-[c-type cytochrome] (EC 1.8.4.16; RXN-21421)
   enzyme: thiol:disulfide oxidoreductase, gene not recorded
4. an apo-[c-type cytochrome] + a CcmH protein with an internal disulfide bridge => an apo-[c-type cytochrome]--CcmH disulfide (EC 1.8.4.16; RXN-21422)
   enzyme: thiol:disulfide oxidoreductase, gene not recorded
5. protoheme + a CcmCDE complex [out] + an oxidized unknown electron carrier [out] + H+ => a heme(III)-bound CcmCDE complex [out] + a reduced one electron carrier [out] (RXN-21407)
   enzyme: heme binding and reduction, gene not recorded
6. ATP + a CcmAB complex + a heme(III)-bound CcmCDE complex => a CcmABCD complex + a heme(III)-bound CcmE protein + ADP + phosphate (RXN-21408)
   enzyme: release of heme-bound CcmE, gene not recorded
7. an apo-[c-type cytochrome]--CcmH disulfide + a heme(III)-bound CcmE protein => a CcmE-[c-type cytochrome--CcmH disulfide] complex (RXN-21423)
   enzyme: holocytochrome c synthase, gene not recorded
   follows step 4
8. a reduced thioredoxin + a [DsbD protein] carrying a disulfide bond [out] => an oxidized thioredoxin + a [DsbD protein] with reduced L-cysteine residues [out] (EC 1.8.4.16; RXN-20161)
   enzyme: thioredoxin:disulfide oxidoreductase, gene not recorded
9. a [DsbD protein] with reduced L-cysteine residues + a CcmG protein with an internal disulfide bridge [out] => a [DsbD protein] carrying a disulfide bond + a CcmG protein with reduced cysteine residues [out] (EC 1.8.4.16; RXN-21410)
   enzyme: thiol-disulfide exchange, gene not recorded
10. a CcmG protein with reduced cysteine residues + a CcmE-[c-type cytochrome--CcmH disulfide] complex + an electron-transfer quinol => a CcmH-CcmG disulfide + a c-type cytochrome + a c-type cytochrome biogenesis protein CcmE + an electron-transfer semiquinone + H+ (RXN-21424)
   enzyme: thiol:disulfide oxidoreductase, gene not recorded
   follows step 7
11. a CcmH-CcmG disulfide => a CcmG protein with an internal disulfide bridge + a CcmH protein with reduced cysteine residues (RXN-21425)
   enzyme: thiol:disulfide oxidoreductase CcmG, gene not recorded
